Organism: Homo sapiens
Source: GPCRdb, functional category of intercellular communication
Parent category: receptor

Members (1):
TAAR1

Category: class a rhodopsin aminergic trace amine